SNORD60 (Homo sapiens): relations recorded in Comparative Toxicogenomics Database

SNORD60 is affected by bisphenol A [PMID 29275510]; cisplatin [PMID 27392435]; nickel sulfate [PMID 22714537]; versicolorin A [PMID 32106047].